UGRP1 signalling
Organism: Mus musculus
Source: CellChatDB v2

Ligand -> receptor pairs (+ joins subunits):
1. Scgb3a2 -> Marco (secreted signaling; PMID 12847263)

Ligand-side genes: Scgb3a2 (Secretoglobin family 3A member 2)
Receptor genes: Marco (Macrophage receptor MARCO)